One subsystem of Kulyashov2020 - Genome-Scale Metabolic Model for Geobacillus icigianus (BioModels BIOMD0000001091), a genome-scale metabolic model of Geobacillus icigianus: 16 reactions and 26 genes.
The model assigns no subsystems; reactions are grouped by the KEGG pathway of their KEGG reaction, so a group may be only a fragment of its pathway.

1. ATP:D-ribose 5-phosphotransferase, EC 2.7.1.15
   ATP + D-Ribose <-> ADP + H+ + ribose-5-phosphate  (cytosol)
   Genes: EP10_13535 and KFX31988.1

2. D-ribose-5-phosphate aldose-ketose-isomerase, EC 5.3.1.6
   ribose-5-phosphate <-> D-Ribulose5-phosphate  (cytosol)
   Genes: EP10_10240

3. D-Ribulose-5-phosphate 3-epimerase, EC 5.1.3.1
   D-Ribulose5-phosphate <-> D-Xylulose5-phosphate  (cytosol)
   Genes: EP10_16745 and KFX31073.1

4. Transketolase, EC 2.2.1.1
   Glyceraldehyde3-phosphate + Sedoheptulose7-phosphate <-> ribose-5-phosphate + D-Xylulose5-phosphate  (cytosol)
   Genes: EP10_17550 and KFX31227.1

5. ATP:D-ribose-5-phosphate diphosphotransferase, EC 2.7.6.1
   ATP + ribose-5-phosphate <-> AMP + H+ + PRPP  (cytosol)
   Genes: KFX31563.1 and EP10_15085

6. D-Ribose 1,5-phosphomutase, EC 5.4.2.2, 5.4.2.7
   Ribose 1-phosphate <-> ribose-5-phosphate  (cytosol)
   Genes: EP10_18365 and KFX30932.1

7. ATP:2-dehydro-3-deoxy-D-gluconate 6-phosphotransferase, EC 2.7.1.45, 2.7.1.178
   2-keto-3-deoxygluconate + ATP <-> 2-Keto-3-deoxy-6-phosphogluconate + ADP + H+  (cytosol)
   Genes: EP10_00430

8. ATP:(R)-glycerate 2-phosphotransferase, EC 2.7.1.-, 2.7.1.31, 2.7.1.165
   ATP + Glycerate <-> 2-Phospho-D-glycerate + ADP + H+  (cytosol)
   Genes: KFX33419.1

9. alpha-D-Glucose 6-phosphate ketol-isomerase, EC 5.3.1.9, 5.1.3.15
   D-glucose-6-phosphate <-> beta-D-Glucose 6-phosphate  (cytosol)
   Genes: KFX35379.1 and EP10_04485

10. beta-D-Glucose-6-phosphate:NADP+ 1-oxoreductase, EC 1.1.1.49
   beta-D-Glucose 6-phosphate + NADP <-> 6-phospho-D-glucono-1-5-lactone + H+ + NADPH  (cytosol)
   Genes: EP10_18455 or KFX30949.1

11. 2-deoxy-D-ribose 1-phosphate 1,5-phosphomutase, EC 5.4.2.7
   deoxyribose-1-phosphate <-> deoxyribose-5-phosphate  (cytosol)
   Genes: EP10_18365 and KFX30932.1

12. 2-deoxy-D-ribose-5-phosphate acetaldehyde-lyase (D-glyceraldehyde-3-phosphate-forming), EC 4.1.2.4
   deoxyribose-5-phosphate <-> Acetaldehyde + Glyceraldehyde3-phosphate  (cytosol)
   Genes: EP10_05385 and KFX34871.1

13. sedoheptulose-7-phosphate:D-glyceraldehyde-3-phosphate glyceronetransferase, EC 2.2.1.2
   Glyceraldehyde3-phosphate + Sedoheptulose7-phosphate <-> D-Erythrose4-phosphate + D-fructose-6-phosphate  (cytosol)
   Genes: (KFX33111.1 and EP10_10320) or (KFX35671.1 and KFX33302.1)

14. R02750, EC 2.7.1.15
   deoxyribose-5-phosphate + ADP + H+ <-> ATP + Thyminose  (cytosol)
   Genes: EP10_13535 and KFX31988.1

15. ATP:D-Gluconate 6-phosphotransferase, EC 2.7.1.12
   ATP + GLCN <-> 6-Phospho-D-gluconate + ADP + H+  (cytosol)
   Genes: (EP10_06210 and KFX34723.1) or (EP10_06210 and KFX34723.1)

16. 6-phospho-D-gluconate:NADP+ 2-oxidoreductase (decarboxylating), EC 1.1.1.44, 1.1.1.351
   6-Phospho-D-gluconate + NADP -> CO2 + NADPH + D-Ribulose5-phosphate  (cytosol)
   Genes: EP10_18520

Genes: EP10_10240, EP10_13535, KFX31988.1, EP10_00430, EP10_16745, KFX31073.1, KFX33419.1, KFX33111.1, EP10_10320, KFX35671.1, KFX33302.1, KFX35379.1, EP10_04485, EP10_18365, KFX30932.1, EP10_05385, KFX34871.1, KFX31563.1, EP10_15085, EP10_18520, EP10_17550, KFX31227.1, EP10_06210, KFX34723.1, EP10_18455, KFX30949.1

Subsystem: Pentose phosphate pathway